Reaction: H+ + NADPH + O2 + Sulindac <-> H2O + NADP+ + Sulindac S-oxide (SABIO-RK)
MetaNetX Reaction: MNXR131474

Homo sapiens: flavin-containing monooxygenase (EC 1.14.13.8), FMO3 (P31513). Source: Identification and functional analysis of common human flavin-containing monooxygenase 3 genetic variants (PMID 17050781).
  - Sulindac + H+ + O2 + NADPH => NADP+ + H2O + Sulindac S-oxide; tissue liver
  - O2 + Sulindac + NADPH + H+ => NADP+ + Sulindac S-oxide + H2O; tissue liver
  - O2 + H+ + Sulindac + NADPH => NADP+ + Sulindac S-oxide + H2O; tissue liver
  - NADPH + Sulindac + O2 + H+ => NADP+ + H2O + Sulindac S-oxide; tissue liver; rate law Michaelis-Menten; recombinant; pH 8.5; Km(Sulindac) 0.0001501 ± 3.98e-05 M, concentration(unknown compound) 0.04 to 0.5 mg/ml, kcat/Km(Sulindac) 5167 M^-1 s^-1, concentration(Sulindac) 5e-06 to 0.0004 M, kcat 0.78 ± 0.1817 s^-1, concentration(NADPH) 0.0001 M